A drug group

[Class]
  Antineoplastic
  DG01918  Tyrosine kinase inhibitor

Name of this drug group: Pralsetinib
KEGG drug group DG03223

[Members]
  D11712  Pralsetinib (USAN/INN)  <US>
  D12354  Pralsetinib hydrate (JAN)

[Comment]
  ATC code: L01EX23
